Target: AFP
Organism: Homo sapiens
Identifier: P02771
Protein name: Alpha-fetoprotein

Regulation collected from pathway and interaction resources:
- HNF4A (Hepatocyte nuclear factor 4-alpha) acts on AFP [SPIKE; PMID 15144905]
- ZFHX3 (Zinc finger homeobox protein 3) inhibits AFP [SPIKE; PMID 16251211]
- Signalling regulators without a cited paper, each inhibits AFP: FOS, HGF, TP53, TP73, ZHX2 [Wang]
- Signalling regulators without a cited paper, each activates AFP: FOXA1, FOXA3, HNF1A, JUN, NR3C1 [Wang]
- HNF1A (Hepatocyte nuclear factor 1-alpha) induces transcription of AFP [ExTRI, NTNU.Curated, PAZAR, SIGNOR, DoRothEA confidence D; PMID 11314020, 14522900, 14699509, 15716018, 1718972, 18194454, 2479822, 7518671, 7549116, 9792724, 11549270, 1689301]
- TP53 (Cellular tumor antigen p53) represses transcription of AFP [ExTRI, RegNetwork, SIGNOR, TFactS, TRED, TRRUST, DoRothEA confidence A; PMID 11572852, 11798803, 11891535, 14522900, 15657445, 15743813, 16203738, 18212064, 18573881, 9891062]
- ZFHX3 (Zinc finger homeobox protein 3) represses transcription of AFP [ExTRI, GEREDB, GOA, SIGNOR, TRRUST, DoRothEA confidence D; PMID 11314020, 11786962, 14654895, 15671546, 15750593, 17671116, 18312352, 25105025, 7507206]
- CEBPA (CCAAT/enhancer-binding protein alpha) induces transcription of AFP [DoRothEA-A, ExTRI, HTRI, HTRIdb, NTNU.Curated, PAZAR, TRRUST, DoRothEA confidence A; PMID 1377818, 15924879, 17188819, 7518671, 7549116]
- NR3C1 (Glucocorticoid receptor) represses transcription of AFP [ExTRI, GEREDB, NTNU.Curated, PAZAR, DoRothEA confidence D; PMID 1708774, 1723485, 11549270, 1689301]
- ZHX2 (Zinc fingers and homeoboxes protein 2) represses transcription of AFP [ExTRI, GEREDB, TRRUST, DoRothEA confidence D; PMID 10673330, 18194454, 19273305, 23837980]
- CBX1 (Chromobox protein homolog 1) regulates transcription of AFP [PAZAR; PMID 11549270, 1689301]
- FOXA1 (Hepatocyte nuclear factor 3-alpha) induces transcription of AFP [ENCODE-proximal, ExTRI, GEREDB, NTNU.Curated, PAZAR, DoRothEA confidence D; PMID 10455192, 14521963]
- FOXM1 (Forkhead box protein M1) represses transcription of AFP [ExTRI, GEREDB, NTNU.Curated; PMID 12215259, 9891062]
- HNF4A (Hepatocyte nuclear factor 4-alpha) induces transcription of AFP [DoRothEA-A, ExTRI, PAZAR, SIGNOR, TRRUST, DoRothEA confidence A; PMID 15144905, 9792724]
- JUN (Transcription factor Jun) induces transcription of AFP [ExTRI, NTNU.Curated; PMID 1708774, 7537266]
- ZBTB20 (Zinc finger and BTB domain-containing protein 20) represses transcription of AFP [ExTRI, SIGNOR; PMID 18669658, 23776228]
- AR (Androgen receptor) regulates transcription of AFP [HTRIdb; PMID 20610535]
- FOS (Protein c-Fos) induces transcription of AFP [ExTRI, GEREDB, NTNU.Curated; PMID 1708774]
- FOSB+JUN complex induces transcription of AFP [ExTRI, GEREDB, NTNU.Curated; PMID 1708774]
- FOSB+JUNB complex induces transcription of AFP [ExTRI, GEREDB, NTNU.Curated; PMID 1708774]
- FOSB+JUND complex induces transcription of AFP [ExTRI, GEREDB, NTNU.Curated; PMID 1708774]
- FOSL1+JUN complex induces transcription of AFP [ExTRI, GEREDB, NTNU.Curated; PMID 1708774]
- FOSL1+JUNB complex induces transcription of AFP [ExTRI, GEREDB, NTNU.Curated; PMID 1708774]
- FOSL1+JUND complex induces transcription of AFP [ExTRI, GEREDB, NTNU.Curated; PMID 1708774]
- FOSL2+JUN complex induces transcription of AFP [ExTRI, GEREDB, NTNU.Curated; PMID 1708774]
- FOSL2+JUNB complex induces transcription of AFP [ExTRI, GEREDB, NTNU.Curated; PMID 1708774]
- FOSL2+JUND complex induces transcription of AFP [ExTRI, GEREDB, NTNU.Curated; PMID 1708774]
- FOS+JUN complex induces transcription of AFP [ExTRI, GEREDB, NTNU.Curated; PMID 1708774]
- FOS+JUNB complex induces transcription of AFP [ExTRI, GEREDB, NTNU.Curated; PMID 1708774]
- FOS+JUND complex induces transcription of AFP [ExTRI, GEREDB, NTNU.Curated; PMID 1708774]
- HNF1B (Hepatocyte nuclear factor 1-beta) induces transcription of AFP [SIGNOR; PMID 7549116]
- HNF4G (Hepatocyte nuclear factor 4-gamma) induces transcription of AFP [SIGNOR, TRRUST, DoRothEA confidence D; PMID 9792724]
- ING1 (Inhibitor of growth protein 1) represses transcription of AFP [TRRUST; PMID 14522900]
- JUN complex induces transcription of AFP [ExTRI, GEREDB, NTNU.Curated; PMID 1708774]
- JUNB complex induces transcription of AFP [ExTRI, GEREDB, NTNU.Curated; PMID 1708774]
- JUNB+JUND complex induces transcription of AFP [ExTRI, GEREDB, NTNU.Curated; PMID 1708774]
- JUND complex induces transcription of AFP [ExTRI, GEREDB, NTNU.Curated; PMID 1708774]
- JUN+JUNB complex induces transcription of AFP [ExTRI, GEREDB, NTNU.Curated; PMID 1708774]
- JUN+JUND complex induces transcription of AFP [ExTRI, GEREDB, NTNU.Curated; PMID 1708774]
- NANOG (Homeobox protein NANOG) represses transcription of AFP [SIGNOR, TRRUST, DoRothEA confidence D; PMID 15983365]
- NF1 (Neurofibromin) represses transcription of AFP [TRRUST; PMID 7549116]
- NFIC (Nuclear factor 1 C-type) induces transcription of AFP [ExTRI, ReMap, RegNetwork, TRED, DoRothEA confidence B; PMID 15716018]
- NKX2-8 (Homeobox protein Nkx-2.8) induces transcription of AFP [GOA; PMID 9446603]
- NR1D1 (Nuclear receptor subfamily 1 group D member 1) represses transcription of AFP [ExTRI, NTNU.Curated; PMID 11058961]
- NR1D2 (Nuclear receptor subfamily 1 group D member 2) represses transcription of AFP [ExTRI, NTNU.Curated; PMID 11058961]
- POU5F1 (POU domain, class 5, transcription factor 1) represses transcription of AFP [Pavlidis2021; PMID 14990861]
- RARB (Retinoic acid receptor beta) represses transcription of AFP [ExTRI, NTNU.Curated; PMID 7519016]
- SIRT2 (NAD-dependent protein deacetylase sirtuin-2) induces transcription of AFP [TRRUST; PMID 14522900]
- hsa-miR-491 targets the mRNA of AFP [ncRDeathDB; PMID 20015148]
- Small molecules without a cited paper, each acts on AFP: 126941, 31703, 36462, 457193, 5460769, 5978, 9444 [CancerDrugsDB]
- Binding partners, no direction known: CASP3 [HINT, InnateDB; PMID 19267404, 31811908]; SGSM2 [HPRD, SPIKE; PMID 16169070]; YAP1 [KEGG]

Intercellular roles and location: ecm, extracellular, intracellular, secreted